AMP biosynthesis via de novo pathway in Parasynechococcus marenigrum (strain WH8102)

Class: Purine metabolism

Sub-pathway: AMP from IMP
Step 1 of 2: Adenylosuccinate synthetase, gene purA (SYNW1773), UniProt Q7U5D4, EC 6.3.4.4
  IMP + L-aspartate + GTP = N(6)-(1,2-dicarboxyethyl)-AMP + GDP + phosphate + 2 H(+) [RHEA:15753]
  Cofactors: Mg(2+)
  Location: Cytoplasm
  Evidence for the pathway: by sequence model
